CFAP251
Organism: Homo sapiens
Identifier: Q8TBY9
Protein name: Cilia- and flagella-associated protein 251

Regulation collected from pathway and interaction resources:
- AR (Androgen receptor) regulates transcription of CFAP251 [HTRIdb; PMID 20610535]
- STAT6 (Signal transducer and activator of transcription 6) regulates transcription of CFAP251 [PAZAR; PMID 21828071]

Intercellular roles and location: intracellular